Pathway figure: Latent TGFB activation and the canonical TGFB signaling pathway
Paper: Therapeutic Implications of TGFβ in Cancer Treatment: A Systematic Review. Verónica Gómez-Gil. Cancers (Basel). 2021 Feb;13(3):379. PMC7864190, F2
Candidate Homo sapiens genes, from OCR of the figure and alias matching: LAP, SMAD3, SMAD2

Caption: Schematic representation of latent TGFβ activation and the canonical TGFβ signaling pathway.
